phospholipid remodeling (phosphatidate, yeast)

2 reactions in ModelSEED biochemistry, ordered through shared intermediates.

1. unnamed reaction (rxn40622): 1-Acyl-sn-glycerol 3-phosphate + cis-octadec-9-enoyl-coa <=> CoA + 1,2-(9Z-octadecenoyl)-sn-glycero-3-phosphate. EC 2.3.1.51; dG'0 -0.3 +/- 0.6 kcal/mol (eQuilibrator)
2. phospholipase A2 (rxn44454): H2O + 1,2-(9Z-octadecenoyl)-sn-glycero-3-phosphate => H+ + 1-Acyl-sn-glycerol 3-phosphate + Oleate. dG'0 -6.7 +/- 0.6 kcal/mol (eQuilibrator)

Classes: Phospholipid Biosynthesis; Fatty Acid and Lipid Biosynthesis